Organism: Homo sapiens

Components:
1. WASH3P (Putative WAS protein family homolog 3, UniProt C4AMC7)
2. WASHC5 (WASH complex subunit 5, UniProt Q12768)
3. WASHC4 (WASH complex subunit 4, UniProt Q2M389)
4. WASHC3 (WASH complex subunit 3, UniProt Q9Y3C0)
5. WASHC2C (WASH complex subunit 2C, UniProt Q9Y4E1)

Disease: Mental retardation, autosomal recessive 43 (MRT43): A disorder characterized by significantly below average general intellectual functioning associated with impairments in adaptive behavior and manifested during the developmental period. This condition is linked to mutation of WASHC4 protein and destabilization of the WASH complex.
hu.MAP: huMAP3_05454.1
Evidence: biological system reconstruction evidence based on inference from background scientific knowledge used in manual assertion (ECO:0005547)
References: PMID 18159949, PMID 23721880

Complex: WASH complex, variant WASH3P/WASHC2C
Complex Portal accession: CPX-1169
Also called: WASP and Scar homologue complex; SHRC; WASH regulatory complex

Acts as a nucleation-promoting factor to stimulate the Arp2/3 complex to mediate actin polymerisation and create patches of actin filaments on early endosomes that may be involved in the production and/or scission of endosomal tubules. The complex is required for the trafficking of specific proteins as actin filaments also mediate myosin-driven short-range movement of proteins within endosomal compartments. The WASH complex is recruited to endosomes by the retromer complex. WASH genes duplicated to multiple chromosomal ends during evolution, and the WASH repertoire of humans, and therefore the number of complex variants, may vary among individuals.

Properties: The complex is maintained in an inactive conformation through inter- and intramolecular interactions that can be disrupted by specific signal inputs leading to release of the inhibited VCA domain of WASH3P and subsequent activity towards Arp2/3.

Gene Ontology: early endosome membrane (GO:0031901); WASH complex (GO:0071203); regulation of Arp2/3 complex-mediated actin nucleation (GO:0034315); endosomal transport (GO:0016197)